but-3-ynal + pyrroloquinoline quinol + H(+) = but-3-yn-1-ol + pyrroloquinoline quinone
Rhea reaction RHEA:31263

Left side:
- but-3-ynal: CHEBI:28180; formula C4H4O, charge 0; SMILES C#CCC=O
- pyrroloquinoline quinol [pyrroloquinoline quinol(4−)]: CHEBI:77660; formula C14H4N2O8, charge -4; SMILES O=C([O-])c1cc(C(=O)[O-])c2c(n1)c([O-])c(O)c1cc(C(=O)[O-])[nH]c12
- H(+) [hydron]: CHEBI:15378; formula H, charge 1; SMILES [H+]
Right side:
- but-3-yn-1-ol: CHEBI:27444; formula C4H6O, charge 0; SMILES C#CCCO
- pyrroloquinoline quinone [pyrroloquinoline quinone(3−)]: CHEBI:58442; formula C14H3N2O8, charge -3; SMILES O=C([O-])c1cc(C(=O)[O-])c2c(n1)C(=O)C(=O)c1cc(C(=O)[O-])[nH]c1-2
Reaction SMILES (left to right): [H]C(=O)CC#C.O=C([O-])C1=CC2=C(N1)C1=C(N=C(C(=O)[O-])C=C1C(=O)[O-])/C([O-])=C\2O.[H+]>>C#CCCO.O=C([O-])C1=CC2=C(N1)C1=C(\N=C(C(=O)[O-])\C=C/1C(=O)[O-])C(=O)C2=O
Status: approved, chemically balanced.
Cross-references: KEGG R05121
